long-chain-fatty-acyl-CoA reductase
KEGG ortholog K03400
Symbol: luxC
EC: 1.2.1.50

Reactions catalysed
* Long-chain aldehyde + [Protein]-L-cysteine + NADP+ <=> [Protein]-S-(long-chain-acyl)-L-cysteine + NADPH + H+ (R10549)

Pathways
* Two-component system (map02020)
* Quorum sensing (map02024)

Functional classification
* Enzymes > 1. Oxidoreductases > 1.2  Acting on the aldehyde or oxo group of donors > 1.2.1  With NAD+ or NADP+ as acceptor > 1.2.1.50  long-chain acyl-protein thioester reductase

Cross-references
* GO: 0050062

References
* Lin JW et al. Nucleotide sequence of the luxC gene encoding fatty acid reductase of the lux operon from Photobacterium leiognathi. Biochem Biophys Res Commun 191:314-8 (1993) PMID:8447834
